Pathway figure: Structural features and signaling pathways of key CLRs in immune responses
Paper: C-Type lectin receptors as key modulators of intestinal inflammation: insights into IBD pathogenesis and therapy. Yinghua Du, et al. FEMS Microbiol Lett. 2026;373(NA). PMC13130397, F1
Candidate Homo sapiens genes, from OCR of the figure and alias matching: SYK, SAP130, CARD9, MALT1, BCL10, NLRP3, IL1B

Caption: Structural features and signaling pathways of key CLRs in immune responses. Dectin-1, recognizes β-glucans from fungi (e.g. Candida albicans, Aspergillus fumigatus) and certain bacteria. Upon ligand binding, Dectin-1 clusters and activates Syk kinase via its ITAM-like motif. Syk phosphorylates CARD9, leading to the recruitment of BCL10 and MALT1, forming the complex, which activates the canonical NF-κB pathway. Additionally, Dectin-1 can trigger the non-canonical NF-κB pathway through Raf-1-MAPK signaling, promoting pro-inflammatory cytokine production (e.g. TNF-α, IL-1β, IL-6). Mincle, recognizes glycolipids such as trehalose-6,6’-dimycolate (TDM, cord factor) from Mycobacterium tuberculosis and SAP130 from damaged cells. Ligand engagement induces Mincle dimerization and recruitment of the FcRγ adaptor, which contains ITAM motifs. FcRγ-associated Syk becomes activated, leading to CARD9-BCL10-MALT1 complex formation and canonical NF-κB activation, resulting in pro-inflammatory cytokine secretion and enhanced antimicrobial responses. Dectin-3 recognizes α-mannans from fungi (e.g. Malassezia, Candida tropicalis). Similar to Mincle, Dectin-3 pairs with FcRγ, and ligand binding activates Syk, initiating the CARD9-BCL10-MALT1 cascade and NF-κB-dependent inflammatory responses, including cytokine production. CD206 contains eight CTLDs and an FNII domain. It recognizes mannose-, fucose-, and N-acetylglucosamine-containing glycans on pathogens (e.g. fungi, mycobacteria) and apoptotic cells. Unlike Syk-coupled CLRs, MR primarily mediates endocytosis and antigen presentation rather than direct Syk/NF-κB activation
